Relations of Homo sapiens MIR487B in Comparative Toxicogenomics Database, through Pathway Commons

MIR487B is affected by Arsenic [PMID 30114287]; arsenite(3-) [PMID 22728250]; benzo[a]pyrene [PMID 27901495]; birabresib [PMID 30076183]; methylisothiazolinone [PMID 31629900]; sporidesmin A [PMID 28193462].